Organism: Corynebacterium diphtheriae NCTC 13129
Source: RegPrecise 3
Regulator type: RNA regulatory element
Size: 1 genes in 1 operons
Method: comparative genomics reconstruction; positions are relative to the first gene's start codon

Regulated operons:
Operon ileS
  Element: ATAGACGACGCTGAT... at -236 (score 43.3)
  ileS (DIP1589): Isoleucyl-tRNA synthetase (EC 6.1.1.5)

Regulon: T-box(Ile) regulon
Biological process: Amino acid metabolism
Effector: Ile-tRNA
Regulator family: RF00230
Regulog: T-box(Ile) - Corynebacteriaceae
